Regulated entity: MAD2L2
Type: protein
Organism: Homo sapiens
Identifier: Q9UI95
Protein name: Mitotic spindle assembly checkpoint protein MAD2B

Curated causal relations that act on it:
CHAMP1 (Chromosome alignment-maintaining phosphoprotein 1) up-regulates the activity of MAD2L2 by binding.
  Evidence (PMID 21063390; Homo sapiens): Here, we report a novel regulator for accurate chromosome segregation, chromosome alignment-maintaining phosphoprotein (CAMP). We identified CAMP as a MAD2L2-interacting protein. Spindle localization of MAD2L2 was abrogated by CAMP depletion (Supplementary Figure S2A)

PRCC (Proline-rich protein PRCC) up-regulates MAD2L2 by relocalization.
  Evidence (PMID 15218244; Homo sapiens): We found that the human papillary renal cell carcinoma-associated proteinprccinteracts with the cell cycle control proteinmad2b, and translocates this protein to the nucleus where it exerts its mitotic checkpoint function.